Complex: SMAD2-SMAD3-SMAD4 complex
Organism: Homo sapiens
Complex Portal accession: CPX-1
Also called: SMAD2/SMAD3/SMAD4 transcription factor complex
Assembly: Heterotrimer

A transcription factor complex which binds to the promoters of target genes and recruits co-activators and histone acetyltransferases, such as p300, CBP and P300/CBP-associated factor, facilitating transcription. In response to TGF-beta/activin-family protein binding, TGF-beta type II receptors phosphorylate TGF-beta type I receptors (ALK4, 5 and 7) which in turn phosphorylates SMAD2 on two Ser-465 and Ser-467, and SMAD3 on Ser-423 and Ser-425. This enables binding to SMAD4 to form heteromeric SMAD complexes that enter the nucleus to initiate gene transcription. Because of their relatively low DNA-binding affinity, SMAD complexes interact with a wide variety of DNA-binding proteins. Crosstalk with other signalling pathways and interaction with other DNA-binding cofactors define the specific binding patterns of SMADs; in addition, interaction with coactivators/corepressors modulates their transcriptional activity.

Properties: Preferential formation of the regulatory R-Smad/SMAD4 heterotrimer over the R-Smad homotrimer is largely enthalpy driven, contributed by the unique presence of strong electrostatic interactions within the heterotrimeric interfaces. These electrostatic interactions exist only in the heterotrimer due to specific charged residues in the SMAD4 subunit, Asp-493 and Arg-378, mediating complementary electrostatic interactions with the neighbouring R-Smad subunits.

Gene Ontology: heteromeric SMAD protein complex (GO:0071144); double-stranded DNA binding (GO:0003690); DNA-binding transcription factor activity (GO:0003700); regulation of DNA-templated transcription (GO:0006355); activin receptor signaling pathway (GO:0032924); transforming growth factor beta receptor signaling pathway (GO:0007179)

Components:
- SMAD3 (SMAD family member 3, UniProt P84022), 1 copy
- SMAD4 (SMAD family member 4, UniProt Q13485), 1 copy
- SMAD2 (SMAD family member 2, UniProt Q15796), 1 copy

Reactome: R-HSA-9736938, R-HSA-9736929
PDB structures: 1U7V
Evidence: biological system reconstruction evidence based on inference from background scientific knowledge used in manual assertion (ECO:0005547)
References: PMID 35359452, PMID 16322555